Mitogens
Rattus norvegicus, Comparative Toxicogenomics Database, MeSH D008934

Mitogens results in increased expression of protein:
- Ifng, Il10, Il2, Il6, Tnf (PMID 19401694)
- Acta2, Tgfb1 (PMID 29760339)

Mitogens results in increased expression of mRNA:
- Nox1, Nox4 (PMID 29760339)

Mitogens results in decreased expression of protein:
- Alb (PMID 29760339)

Mitogens results in decreased activity of protein:
- Cat (PMID 29760339)

Mitogens results in increased secretion of protein:
- Ins1 (PMID 29760339)

Interactions in context:
- acetovanillone inhibits the reaction [Mitogens results in increased expression of ACTA2 protein] (PMID 29760339)
- Thioctic Acid inhibits the reaction [Mitogens results in increased expression of ACTA2 protein] (PMID 29760339)
- acetovanillone inhibits the reaction [Mitogens results in decreased expression of ALB protein] (PMID 29760339)
- acetovanillone inhibits the reaction [Mitogens results in decreased activity of CAT protein] (PMID 29760339)
- [acetovanillone results in increased susceptibility to Thioctic Acid] inhibits the reaction [Mitogens results in decreased activity of CAT protein] (PMID 29760339)
- Thioctic Acid promotes the reaction [acetovanillone inhibits the reaction [Mitogens results in decreased activity of CAT protein]] (PMID 29760339)
- Ciprofloxacin inhibits the reaction [Irinotecan promotes the reaction [Mitogens results in increased expression of IFNG protein]] (PMID 19401694)
- Irinotecan inhibits the reaction [Mitogens results in increased expression of IFNG protein] (PMID 19401694)
- Irinotecan promotes the reaction [Mitogens results in increased expression of IFNG protein] (PMID 19401694)
- Ciprofloxacin inhibits the reaction [Irinotecan inhibits the reaction [Mitogens results in increased expression of IL10 protein]] (PMID 19401694)
- Irinotecan inhibits the reaction [Mitogens results in increased expression of IL10 protein] (PMID 19401694)
- Ciprofloxacin inhibits the reaction [Irinotecan promotes the reaction [Mitogens results in increased expression of IL2 protein]] (PMID 19401694)
- Irinotecan inhibits the reaction [Mitogens results in increased expression of IL2 protein] (PMID 19401694)
- Irinotecan promotes the reaction [Mitogens results in increased expression of IL2 protein] (PMID 19401694)
- acetovanillone inhibits the reaction [Mitogens results in increased expression of IL6 protein] (PMID 29760339)
- acetovanillone promotes the reaction [Thioctic Acid inhibits the reaction [Mitogens results in increased expression of IL6 protein]] (PMID 29760339)
- Ciprofloxacin inhibits the reaction [Irinotecan inhibits the reaction [Mitogens results in increased expression of IL6 protein]] (PMID 19401694)
- Ciprofloxacin inhibits the reaction [Irinotecan promotes the reaction [Mitogens results in increased expression of IL6 protein]] (PMID 19401694)
- Irinotecan inhibits the reaction [Mitogens results in increased expression of IL6 protein] (PMID 19401694)
- Irinotecan promotes the reaction [Mitogens results in increased expression of IL6 protein] (PMID 19401694)
- Thioctic Acid inhibits the reaction [Mitogens results in increased expression of IL6 protein] (PMID 29760339)
- Thioctic Acid promotes the reaction [acetovanillone inhibits the reaction [Mitogens results in increased expression of IL6 protein]] (PMID 29760339)
- acetovanillone inhibits the reaction [Mitogens results in increased secretion of INS1 protein] (PMID 29760339)
- acetovanillone promotes the reaction [Thioctic Acid inhibits the reaction [Mitogens results in increased secretion of INS1 protein]] (PMID 29760339)
- Thioctic Acid inhibits the reaction [Mitogens results in increased secretion of INS1 protein] (PMID 29760339)
- Thioctic Acid promotes the reaction [acetovanillone inhibits the reaction [Mitogens results in increased secretion of INS1 protein]] (PMID 29760339)
- acetovanillone inhibits the reaction [Mitogens results in increased expression of NOX1 mRNA] (PMID 29760339)
- acetovanillone promotes the reaction [Thioctic Acid inhibits the reaction [Mitogens results in increased expression of NOX1 mRNA]] (PMID 29760339)
- Thioctic Acid inhibits the reaction [Mitogens results in increased expression of NOX1 mRNA] (PMID 29760339)
- Thioctic Acid promotes the reaction [acetovanillone inhibits the reaction [Mitogens results in increased expression of NOX1 mRNA]] (PMID 29760339)
- acetovanillone inhibits the reaction [Mitogens results in increased expression of NOX4 mRNA] (PMID 29760339)
- acetovanillone promotes the reaction [Thioctic Acid inhibits the reaction [Mitogens results in increased expression of NOX4 mRNA]] (PMID 29760339)
- Thioctic Acid inhibits the reaction [Mitogens results in increased expression of NOX4 mRNA] (PMID 29760339)
- Thioctic Acid promotes the reaction [acetovanillone inhibits the reaction [Mitogens results in increased expression of NOX4 mRNA]] (PMID 29760339)
- acetovanillone inhibits the reaction [Mitogens results in increased expression of TGFB1 protein] (PMID 29760339)
- Thioctic Acid inhibits the reaction [Mitogens results in increased expression of TGFB1 protein] (PMID 29760339)
- acetovanillone inhibits the reaction [Mitogens results in increased expression of TNF protein] (PMID 29760339)
- acetovanillone promotes the reaction [Thioctic Acid inhibits the reaction [Mitogens results in increased expression of TNF protein]] (PMID 29760339)
- Ciprofloxacin inhibits the reaction [Irinotecan promotes the reaction [Mitogens results in increased expression of TNF protein]] (PMID 19401694)
- Irinotecan inhibits the reaction [Mitogens results in increased expression of TNF protein] (PMID 19401694)
- Irinotecan promotes the reaction [Mitogens results in increased expression of TNF protein] (PMID 19401694)
- Thioctic Acid inhibits the reaction [Mitogens results in increased expression of TNF protein] (PMID 29760339)
- Thioctic Acid promotes the reaction [acetovanillone inhibits the reaction [Mitogens results in increased expression of TNF protein]] (PMID 29760339)

Effects on cell and tissue processes:
- Halothane inhibits the reaction [Mitogens results in increased cell population proliferation], in T-Lymphocytes (PMID 8771374)
- Mitogens results in increased cell population proliferation, in T-Lymphocytes (PMID 8771374)
- acetovanillone inhibits the reaction [Mitogens results in decreased cholesterol homeostasis], in Liver (PMID 29760339)
- acetovanillone inhibits the reaction [[Mitogens results in decreased cholesterol homeostasis] which results in increased abundance of Cholesterol], in Liver (PMID 29760339)
- [acetovanillone results in increased susceptibility to Thioctic Acid] inhibits the reaction [Mitogens results in decreased cholesterol homeostasis], in Liver (PMID 29760339)
- [acetovanillone results in increased susceptibility to Thioctic Acid] inhibits the reaction [[Mitogens results in decreased cholesterol homeostasis] which results in increased abundance of Cholesterol], in Liver (PMID 29760339)
- Mitogens results in decreased cholesterol homeostasis, in Liver (PMID 29760339)
- [Mitogens results in decreased cholesterol homeostasis] which results in increased abundance of Cholesterol, in Liver (PMID 29760339)
- acetovanillone inhibits the reaction [Mitogens results in increased glutathione metabolic process], in Liver (PMID 29760339)
- acetovanillone inhibits the reaction [[Mitogens results in increased glutathione metabolic process] which results in decreased abundance of Glutathione], in Liver (PMID 29760339)
- Mitogens results in increased glutathione metabolic process, in Liver (PMID 29760339)
- [Mitogens results in increased glutathione metabolic process] which results in decreased abundance of Glutathione, in Liver (PMID 29760339)
- Thioctic Acid inhibits the reaction [Mitogens results in increased glutathione metabolic process], in Liver (PMID 29760339)
- Thioctic Acid inhibits the reaction [[Mitogens results in increased glutathione metabolic process] which results in decreased abundance of Glutathione], in Liver (PMID 29760339)
- Thioctic Acid promotes the reaction [acetovanillone inhibits the reaction [Mitogens results in increased glutathione metabolic process]], in Liver (PMID 29760339)
- Thioctic Acid promotes the reaction [acetovanillone inhibits the reaction [[Mitogens results in increased glutathione metabolic process] which results in decreased abundance of Glutathione]], in Liver (PMID 29760339)
- acetovanillone inhibits the reaction [Mitogens results in increased lipid oxidation], in Liver (PMID 29760339)
- acetovanillone inhibits the reaction [[Mitogens results in increased lipid oxidation] which results in increased abundance of Malondialdehyde], in Liver (PMID 29760339)
- [acetovanillone results in increased susceptibility to Thioctic Acid] inhibits the reaction [Mitogens results in increased lipid oxidation], in Liver (PMID 29760339)
- [acetovanillone results in increased susceptibility to Thioctic Acid] inhibits the reaction [[Mitogens results in increased lipid oxidation] which results in increased abundance of Malondialdehyde], in Liver (PMID 29760339)
- Mitogens results in increased lipid oxidation, in Liver (PMID 29760339)
- [Mitogens results in increased lipid oxidation] which results in increased abundance of Malondialdehyde, in Liver (PMID 29760339)
- Thioctic Acid promotes the reaction [acetovanillone inhibits the reaction [Mitogens results in increased lipid oxidation]], in Liver (PMID 29760339)
- Thioctic Acid promotes the reaction [acetovanillone inhibits the reaction [[Mitogens results in increased lipid oxidation] which results in increased abundance of Malondialdehyde]], in Liver (PMID 29760339)
- acetovanillone inhibits the reaction [Mitogens results in increased negative regulation of superoxide dismutase activity], in Liver (PMID 29760339)
- [acetovanillone results in increased susceptibility to Thioctic Acid] inhibits the reaction [Mitogens results in increased negative regulation of superoxide dismutase activity], in Liver (PMID 29760339)
- Mitogens results in increased negative regulation of superoxide dismutase activity, in Liver (PMID 29760339)
- Thioctic Acid promotes the reaction [acetovanillone inhibits the reaction [Mitogens results in increased negative regulation of superoxide dismutase activity]], in Liver (PMID 29760339)
- acetovanillone inhibits the reaction [Mitogens results in increased positive regulation of cellular extravasation], in Liver, Leukocytes (PMID 29760339)
- acetovanillone promotes the reaction [Thioctic Acid inhibits the reaction [Mitogens results in increased positive regulation of cellular extravasation]], in Liver, Leukocytes (PMID 29760339)
- Mitogens results in increased positive regulation of cellular extravasation, in Liver, Leukocytes (PMID 29760339)
- Thioctic Acid inhibits the reaction [Mitogens results in increased positive regulation of cellular extravasation], in Liver, Leukocytes (PMID 29760339)
- Thioctic Acid promotes the reaction [acetovanillone inhibits the reaction [Mitogens results in increased positive regulation of cellular extravasation]], in Liver, Leukocytes (PMID 29760339)
- Ciprofloxacin inhibits the reaction [Irinotecan inhibits the reaction [Mitogens results in increased positive regulation of cytokine production involved in inflammatory response]], in Spleen, Leukocytes (PMID 19401694)
- Ciprofloxacin inhibits the reaction [Irinotecan promotes the reaction [Mitogens results in increased positive regulation of cytokine production involved in inflammatory response]], in Mesentery, Lymph Nodes, Leukocytes (PMID 19401694)
- Irinotecan inhibits the reaction [Mitogens results in increased positive regulation of cytokine production involved in inflammatory response], in Spleen, Leukocytes (PMID 19401694)
- Irinotecan promotes the reaction [Mitogens results in increased positive regulation of cytokine production involved in inflammatory response], in Mesentery, Lymph Nodes, Leukocytes (PMID 19401694)
- Mitogens results in increased positive regulation of cytokine production involved in inflammatory response, in Spleen, Leukocytes, Cells, Cultured (PMID 19401694)
- Mitogens results in increased positive regulation of cytokine production involved in inflammatory response, in Mesentery, Lymph Nodes, Leukocytes, Cells, Cultured (PMID 19401694)
- acetovanillone inhibits the reaction [Mitogens results in increased positive regulation of fibroblast proliferation], in Liver, Fibroblasts (PMID 29760339)
- acetovanillone promotes the reaction [Thioctic Acid inhibits the reaction [Mitogens results in increased positive regulation of fibroblast proliferation]], in Liver, Fibroblasts (PMID 29760339)
- Mitogens results in increased positive regulation of fibroblast proliferation, in Liver, Fibroblasts (PMID 29760339)
- Thioctic Acid inhibits the reaction [Mitogens results in increased positive regulation of fibroblast proliferation], in Liver, Fibroblasts (PMID 29760339)
- Thioctic Acid promotes the reaction [acetovanillone inhibits the reaction [Mitogens results in increased positive regulation of fibroblast proliferation]], in Liver, Fibroblasts (PMID 29760339)
- bisphenol A promotes the reaction [Mitogens results in increased positive regulation of immunoglobulin production], in Spleen, B-Lymphocytes (PMID 29427786)
- Ethinyl Estradiol promotes the reaction [Mitogens results in increased positive regulation of immunoglobulin production], in Spleen, B-Lymphocytes (PMID 29427786)
- Mitogens results in increased positive regulation of immunoglobulin production, in Spleen, B-Lymphocytes (PMID 29427786)
- bisphenol A affects the reaction [Mitogens results in increased positive regulation of leukocyte proliferation], in Spleen, Leukocytes (PMID 29427786)
- Ciprofloxacin inhibits the reaction [Irinotecan inhibits the reaction [Mitogens results in increased positive regulation of leukocyte proliferation]], in Spleen, Leukocytes (PMID 19401694)
- Ciprofloxacin inhibits the reaction [Irinotecan promotes the reaction [Mitogens results in increased positive regulation of leukocyte proliferation]], in Mesentery, Lymph Nodes, Leukocytes (PMID 19401694)
- Ethinyl Estradiol affects the reaction [Mitogens results in increased positive regulation of leukocyte proliferation], in Spleen, Leukocytes (PMID 29427786)
- Irinotecan inhibits the reaction [Mitogens results in increased positive regulation of leukocyte proliferation], in Spleen, Leukocytes (PMID 19401694)
- Irinotecan promotes the reaction [Mitogens results in increased positive regulation of leukocyte proliferation], in Mesentery, Lymph Nodes, Leukocytes (PMID 19401694)
- Mitogens results in increased positive regulation of leukocyte proliferation, in Spleen, Leukocytes, Cells, Cultured (PMID 19401694)
- Mitogens results in increased positive regulation of leukocyte proliferation, in Mesentery, Lymph Nodes, Leukocytes, Cells, Cultured (PMID 19401694)
- Mitogens results in increased positive regulation of leukocyte proliferation, in Spleen, Leukocytes (PMID 29427786)
- acetovanillone inhibits the reaction [Mitogens results in increased positive regulation of macrophage chemotaxis], in Liver, Kupffer Cells (PMID 29760339)
- acetovanillone promotes the reaction [Thioctic Acid inhibits the reaction [Mitogens results in increased positive regulation of macrophage chemotaxis]], in Liver, Kupffer Cells (PMID 29760339)
- Mitogens results in increased positive regulation of macrophage chemotaxis, in Liver, Kupffer Cells (PMID 29760339)
- Thioctic Acid inhibits the reaction [Mitogens results in increased positive regulation of macrophage chemotaxis], in Liver, Kupffer Cells (PMID 29760339)
- Thioctic Acid promotes the reaction [acetovanillone inhibits the reaction [Mitogens results in increased positive regulation of macrophage chemotaxis]], in Liver, Kupffer Cells (PMID 29760339)
- [Curcumin co-treated with Polylactic Acid-Polyglycolic Acid Copolymer] inhibits the reaction [sodium arsenite inhibits the reaction [Mitogens results in increased positive regulation of T cell activation]], in Spleen, Lymphocytes (PMID 23747587)
- Mitogens results in increased positive regulation of T cell activation, in Spleen, Lymphocytes (PMID 23747587)
- sodium arsenite inhibits the reaction [Mitogens results in increased positive regulation of T cell activation], in Spleen, Lymphocytes (PMID 23747587)
- acetovanillone inhibits the reaction [Mitogens results in decreased triglyceride homeostasis], in Liver (PMID 29760339)
- acetovanillone inhibits the reaction [[Mitogens results in decreased triglyceride homeostasis] which results in increased abundance of Triglycerides], in Liver (PMID 29760339)
- Mitogens results in decreased triglyceride homeostasis, in Liver (PMID 29760339)
- [Mitogens results in decreased triglyceride homeostasis] which results in increased abundance of Triglycerides, in Liver (PMID 29760339)
- Thioctic Acid inhibits the reaction [Mitogens results in decreased triglyceride homeostasis], in Liver (PMID 29760339)
- Thioctic Acid inhibits the reaction [[Mitogens results in decreased triglyceride homeostasis] which results in increased abundance of Triglycerides], in Liver (PMID 29760339)
